Possible Homo sapiens genes, matched automatically to the figure's text: MLST8, IL7R, CXCR4, HES1, PTEN, PDK1

Caption: The PI3K/mTOR signaling pathway during early T cell development. During the highly proliferative stages of thymocyte development, PI3K and mTORC1/mTORC2 signaling are required to promote anabolic metabolism to ensure the presence of sufficient metabolites. PI3K mediates signals from Notch1, IL7‐R, CXCR4, and the pre‐TCR/TCR. How mTORC1 could itself be modulated by these signals remains unclear. mTORC2 and its substrate, Akt, also mediate signals from Notch1, IL7‐R, CXCR4, and the pre‐TCR/TCR and are required for proliferation and cell survival
Paper: Food for thought: Nutrient metabolism controlling early T cell development. Guy Werlen, et al. Bioessays. 2024 Nov 06;47(1). PMC11662157, F2
Pathway figure: PI3K/mTOR signaling pathway during early T cell development
